# kasB (3-oxoacyl-[acyl-carrier-protein] synthase 2, P9WQD7), Mycobacterium tuberculosis H37Rv

Lipid metabolism enzyme curated in SwissLipids (SLP:000000963). Curated reactions: 1.

1. hexadecanoyl-[ACP] + H+ + malonyl-[ACP] => CO2 + 3-oxooctadecanoyl-[ACP] + holo-[ACP] (RHEA:41917)